Source: MetaCyc pathway diagram

Processes:
1. succinyl-CoA + oxalate => succinate + oxalyl-CoA
   catalysed by: oxalate CoA-transferase
2. oxalyl-CoA + H+ => formyl-CoA + CO2
   catalysed by: AT5G17380.1; Oxc (inhibited by coenzyme A); oxalyl-CoA decarboxylase (needs or is activated by thiamine diphosphate) (inhibited by Mg2+, p-chloromercuriphenylsulfonate); Oxc
3. H2O + formyl-CoA => H+ + coenzyme A + formate
4. NAD+ + formate <=> CO2 + NADH
   catalysed by: formate dehydrogenase 1 (MMP1297, MMP1298); formate dehydrogenase; NAD-dependent formate dehydrogenase (NAD-linked formate dehydrogenase α subunit, NAD-linked formate dehydrogenase β subunit, NAD-linked formate dehydrogenase δ subunit, NAD-linked formate dehydrogenase γ subunit) (needs or is activated by a flavin, an iron-sulfur cluster, Mo2+) (inhibited by NADP+, cyanate, azide, nitrite, chloride); Fdh (inhibited by Ag+, azide, N-ethylmaleimide, Hg2+, 5,5'-dithio-bis-2-nitrobenzoate, hydrogen cyanide); NAD-dependent formate dehydrogenase (needs or is activated by FMN) (inhibited by hydrogen cyanide, nitrate, azide, p-hydroxymercuribenzoate, NADH); NAD-dependent formate dehydrogenase (needs or is activated by Se0, W+6) (inhibited by EDTA, O2, hν, hydrogen cyanide); NAD-dependent formate dehydrogenase (NAD-dependent formate dehydrogenase β subunit, NAD-dependent formate dehydrogenase α subunit); AT5G14780; NAD-dependent formate dehydrogenase (NAD-dependent formate dehydrogenase β subunit, NAD-dependent formate dehydrogenase α subunit) (needs or is activated by W+6, FMN, an iron-sulfur cluster) (inhibited by azide)
5. oxalyl-CoA + NADPH + H+ <=> NADP+ + coenzyme A + glyoxylate
   catalysed by: glyoxylate dehydrogenase (acylating)

Pathway name: oxalate degradation III

Identifier: PWY-6696
